SPI1 (spleen focus forming virus (SFFV) proviral integration oncogene spi1)
Signalling relations curated in SPIKE. Organism: Homo sapiens.

Member of: ETS TFs (family)
Upstream: MIR155HG inhibits (-) SPI1 [Vigorito 2007, PMID 18055230]
Upstream: MIR155 inhibits (-) SPI1 by mrna stability [Thompson 2011, PMID 20947507] [Martinez-Nunez 2009, PMID 19386588] [Ma 2011, PMID 21502305]
Upstream: SPI1 activates (+) SPI1 by transcription regulation [Rosmarin 2005, PMID 15676205]
Upstream: GATA1 inhibits (-) SPI1 by physical interaction [Nerlov 2000, PMID 10753833] [Rosmarin 2005, PMID 15676205]
Upstream: STAT3 activates (+) SPI1 by transcription regulation [Panopoulos 2002, PMID 11889125]
Upstream: CEBPA activates (+) SPI1 by transcription regulation [Wang 1999, PMID 10397723]
Upstream: SPI1 regulates (effect not stated) SPI1 by transcription regulation [Chen 1995, PMID 7478579]
Downstream: SPI1 activates (+) MIR424 by translational regulation [Rosa 2007, PMID 18056638]
Downstream: SPI1 activates (+) ITGAM by transcription regulation [Rosmarin 2005, PMID 15676205]
Downstream: SPI1 activates (+) ITGB2 by transcription regulation [Rosmarin 2005, PMID 15676205]
Downstream: SPI1 activates (+) CSF1 by transcription regulation [Rosmarin 2005, PMID 15676205]
Downstream: SPI1 activates (+) SPI1 by transcription regulation [Rosmarin 2005, PMID 15676205]
Downstream: SPI1 activates (+) MIR223 by transcription regulation [Fukao 2007, PMID 17482553]
Downstream: SPI1 activates (+) CSF3 by transcription regulation [Rosmarin 2005, PMID 15676205]
Downstream: SPI1 activates (+) CSF2 by transcription regulation [Rosmarin 2005, PMID 15676205]
Downstream: SPI1 inhibits (-) GATA1 by physical interaction [Rosmarin 2005, PMID 15676205]
Downstream: SPI1 regulates (effect not stated) TAL1 by transcription regulation [Le Clech 2006, PMID 16298389]
Downstream: SPI1 regulates (effect not stated) TLR4 by transcription regulation [Lichtinger 2007, PMID 17623651] [Rehli 2000, PMID 10734131]
Downstream: SPI1 regulates (effect not stated) VAV1 by transcription regulation [Denkinger 2002, PMID 11835402]
Downstream: SPI1 regulates (effect not stated) VIP by transcription regulation [Foster 2007, PMID 16973891]
Downstream: SPI1 regulates (effect not stated) LY96 by transcription regulation [Tissieres 2009, PMID 19632992]
Downstream: SPI1 regulates (effect not stated) PRTN3 by transcription regulation [Sturrock 1996, PMID 8943304]
Downstream: SPI1 regulates (effect not stated) PTPRC by transcription regulation [Anderson 2001, PMID 11114304]
Downstream: SPI1 regulates (effect not stated) PTGIR by transcription regulation [Turner 2009, PMID 19118563]
Downstream: SPI1 regulates (effect not stated) SPI1 by transcription regulation [Chen 1995, PMID 7478579]
Downstream: SPI1 regulates (effect not stated) RNASE2 by transcription regulation [van Dijk 1998, PMID 9490699]
Downstream: SPI1 regulates (effect not stated) NCF1 by transcription regulation [Li 1997, PMID 9211934]
Downstream: SPI1 regulates (effect not stated) CLEC4G by transcription regulation [Dominguez-Soto 2009, PMID 19111020]
Downstream: SPI1 regulates (effect not stated) CD209 by transcription regulation [Dominguez-Soto 2005, PMID 16051608]
Downstream: SPI1 regulates (effect not stated) MSR1 by transcription regulation [Moulton 1994, PMID 8007948]
Downstream: SPI1 regulates (effect not stated) MYB by transcription regulation [Bellon 1997, PMID 9292515]
Downstream: SPI1 regulates (effect not stated) ITGAM by transcription regulation [Pahl 1993, PMID 8095266]
Downstream: SPI1 regulates (effect not stated) ITGB2 by transcription regulation [Rosmarin 1995, PMID 7846055]
Downstream: SPI1 regulates (effect not stated) NR3C1 by transcription regulation [Geng 2005, PMID 16263717]
Downstream: SPI1 regulates (effect not stated) JCHAIN by transcription regulation [Shin 1993, PMID 8406004]
Downstream: SPI1 regulates (effect not stated) FES by transcription regulation [Heydemann 1996, PMID 8657143]
Downstream: SPI1 regulates (effect not stated) PPBP by transcription regulation [Zhang 1997, PMID 9334192]
Downstream: SPI1 regulates (effect not stated) NCF4 by transcription regulation [Li 2002, PMID 12036891]
Downstream: SPI1 regulates (effect not stated) NF1 by transcription regulation [Huang 2007, PMID 17200120]
Downstream: SPI1 regulates (effect not stated) FCGR1A by transcription regulation [Perez 1994, PMID 8035786]
Downstream: SPI1 regulates (effect not stated) SERPINB1 by transcription regulation [Zeng 2000, PMID 10861849]
Downstream: SPI1 regulates (effect not stated) ELANE by transcription regulation [Srikanth 1998, PMID 9689920]
Downstream: SPI1 regulates (effect not stated) CYBB by transcription regulation [Voo 1999, PMID 10233904]
Downstream: SPI1 regulates (effect not stated) CSF2RA by transcription regulation [Hohaus 1995, PMID 7565736]
Downstream: SPI1 regulates (effect not stated) CSF1R by transcription regulation [Zhang 1994, PMID 8264604]
Downstream: SPI1 regulates (effect not stated) CTSS by transcription regulation [Wang 2006, PMID 16365419]
Downstream: SPI1 regulates (effect not stated) CTSG by transcription regulation [Lennartsson 2005, PMID 16019164]
Downstream: SPI1 regulates (effect not stated) CSF3R by transcription regulation [Smith 1996, PMID 8695841]
Downstream: SPI1 regulates (effect not stated) CSF2RB by transcription regulation [van Dijk 1998, PMID 9808557]
Downstream: SPI1 regulates (effect not stated) CD40 by transcription regulation [Nguyen 2000, PMID 10823830]
Downstream: SPI1 regulates (effect not stated) MS4A1 by transcription regulation [Himmelmann 1997, PMID 9354667]
Downstream: SPI1 regulates (effect not stated) CD68 by transcription regulation [O'Reilly 2003, PMID 12676954]
Downstream: SPI1 regulates (effect not stated) CD47 by transcription regulation [Li 1999, PMID 10542290]
Downstream: SPI1 regulates (effect not stated) CREBBP by transcription regulation [Pongubala 1993, PMID 8456286]
Downstream: SPI1 regulates (effect not stated) BPI by transcription regulation [Lennartsson 2003, PMID 14623259]
Downstream: SPI1 regulates (effect not stated) BCL6 by transcription regulation [Torlakovic 2005, PMID 15892171]
Interacts with: CEBPD [PMID 7594592]; HMGB1 [PMID 18173740]; CEBPA [PMID 12091339]; SPIB [PMID 10196196]; CEBPB [PMID 19632992]; IRF8 [PMID 17386941]; BCL6 [PMID 19564417]; FUS (IP) [PMID 16713569]; GATA1 [PMID 10364157]